Fbxw7as1 (MGI:MGI:3614654)
Organism: Mus musculus
Type: Gene Ontology causal activity model

Annotated activities:
- Fbxw7as1 has endothelin receptor activity [PMID 16293765]
- Fbxw7as1 acts causally upstream of or within regulation of autophagy [PMID 18780760]
- Fbxw7as1 acts causally upstream of or within hippocampus development [PMID 18780760]
- Fbxw7as1 acts causally upstream of or within learning or memory [PMID 18780760]
- Fbxw7as1 acts causally upstream of or within blood vessel development [PMID 16293765]
- Fbxw7as1 has vascular endothelial growth factor binding [PMID 16293765]
- Fbxw7as1 has vascular endothelial growth factor receptor activity [PMID 16293765]
Other statements:
- Fbxw7as1 (located in membrane (part of hippocampus)) [PMID 16293765]